Participants:
- 3-hydroxybenzyl alcohol: CHEBI:17069; formula C7H8O2, charge 0; SMILES OCc1cccc(O)c1
- benzoyl-CoA [benzoyl-CoA(4−)]: CHEBI:57369; formula C28H36N7O17P3S, charge -4; SMILES CC(C)(COP(=O)([O-])OP(=O)([O-])OC[C@H]1O[C@@H](n2cnc3c(N)ncnc32)[C@H](O)[C@@H]1OP(=O)([O-])[O-])[C@@H](O)C(=O)NCCC(=O)NCCSC(=O)c1ccccc1
- 3-hydroxy-benzyl benzoate [3-hydroxybenzyl benzoate]: CHEBI:156231; formula C14H12O3, charge 0; SMILES O=C(OCc1cccc(O)c1)c1ccccc1
- CoA [coenzyme A(4−)]: CHEBI:57287; formula C21H32N7O16P3S, charge -4; SMILES CC(C)(COP(=O)([O-])OP(=O)([O-])OC[C@H]1O[C@@H](n2cnc3c(N)ncnc32)[C@H](O)[C@@H]1OP(=O)([O-])[O-])[C@@H](O)C(=O)NCCC(=O)NCCS
Reaction SMILES (left to right): OCC1=CC(O)=CC=C1.CC(C)(COP(=O)([O-])OP(=O)([O-])OC[C@H]1O[C@@H](N2C=NC3=C2N=CN=C3N)[C@H](O)[C@@H]1OP(=O)([O-])[O-])[C@@H](O)C(=O)NCCC(=O)NCCSC(=O)C1=CC=CC=C1>>O=C(OCC1=CC(O)=CC=C1)C1=CC=CC=C1.CC(C)(COP(=O)([O-])OP(=O)([O-])OC[C@H]1O[C@@H](N2C=NC3=C2N=CN=C3N)[C@H](O)[C@@H]1OP(=O)([O-])[O-])[C@@H](O)C(=O)NCCC(=O)NCCS
Status: approved, chemically balanced.

Enzymes curated in Swiss-Prot (1 proteins, 1 organisms):
- Petunia hybrida (Petunia): BEBT1, Benzyl alcohol O-benzoyltransferase (Q6E593; physiological direction left-to-right; experimental; PMID:15286288)

Literature: PMID:15286288

These participants make up RHEA:64832: 3-hydroxybenzyl alcohol + benzoyl-CoA = 3-hydroxy-benzyl benzoate + CoA
